Malonyl-CoA biosynthesis in Lysinibacillus sphaericus (strain C3-41)

Class: Lipid metabolism

Sub-pathway: malonyl-CoA from acetyl-CoA
Step 1 of 1: Acetyl-coenzyme A carboxylase carboxyl transferase subunit beta 1, gene accD1 (Bsph_2924), UniProt B1HNE3, EC 2.1.3.15
  N(6)-carboxybiotinyl-L-lysyl-[protein] + acetyl-CoA = N(6)-biotinyl-L-lysyl-[protein] + malonyl-CoA [RHEA:54728]
  Cofactors: Zn(2+)
  Location: Cytoplasm
  Evidence for the pathway: by sequence model
Step 1 of 1: Acetyl-coenzyme A carboxylase carboxyl transferase subunit beta 2, gene accD2 (Bsph_4132), UniProt B1HX17, EC 2.1.3.15
  N(6)-carboxybiotinyl-L-lysyl-[protein] + acetyl-CoA = N(6)-biotinyl-L-lysyl-[protein] + malonyl-CoA [RHEA:54728]
  Cofactors: Zn(2+)
  Location: Cytoplasm
  Evidence for the pathway: by sequence model
